formate dehydrogenase-N
Rhea reaction RHEA:29071

Enzyme classification: EC 1.17.5.3, formate dehydrogenase-N
Equation: a ubiquinone + formate + H(+) = a ubiquinol + CO2
Left side:
- a ubiquinone: POLYMER:9565; formula C9H10O4(C5H8)n, charge (0)(0)n; polymer of CHEBI:16389
- formate: CHEBI:15740; formula CHO2, charge -1; SMILES O=C[O-]
- H(+) [hydron]: CHEBI:15378; formula H, charge 1; SMILES [H+]
Right side:
- a ubiquinol: POLYMER:9566; formula C9H12O4(C5H8)n, charge (0)(0)n; polymer of CHEBI:17976
- CO2 [carbon dioxide]: CHEBI:16526; formula CO2, charge 0; SMILES O=C=O
Status: approved, chemically balanced.
Gene Ontology function: GO:0036397 formate dehydrogenase (quinone) activity
Specific form of: a quinone + formate + H(+) = a quinol + CO2 (RHEA:48592)

Literature: PMID:7747941
